Pathway figure: Aluminum Resistance in Arabidopsis Involves the SUMOylation of the Zinc Finger Transcription Factor STOP1
Paper: Regulation of Aluminum Resistance in Arabidopsis Involves the SUMOylation of the Zinc Finger Transcription Factor STOP1. Qiu Fang, et al. Plant Cell. 2020 Dec;32(12):3921-3938. PMC7721324, F9

Caption: Model for the Regulation of STOP1 Function and Stability by SUMOylation.STOP1 is mono-SUMOylated at three sites, K40, K212, and K395, presumably through the SUMOylation pathway. The STOP1 SUMOylation is reversible, and it can be deSUMOylated by the SUMO protease ESD4, which is increased in response to Al stress. Mutation of ESD4 elevates STOP1 SUMOylation levels and consequently increases and decreases the association of STOP1 with the promoters of AtALMT1 and AtMATE, respectively, which causes the increased AtALMT1 expression and the reduced expression of AtMATE and RAE1, and finally contributes to the increased Al resistance. Mutation of STOP1 SUMOylation at K40 increases AtALMT1 and decreases AtMATE expression, which leads to reduced Al resistance. Mutation at K212 does not affect STOP1 function and Al resistance. Blocking of STOP1 SUMOylation at K395 or all three (K40, K212, and K395) sites reduces STOP1 protein level and the expression of AtALMT1 and AtMATE, leading to the decreased Al resistance.
